SEED subsystem: Formate hydrogenase

A scenario is the conversion of a defined substrate into a defined product. Each reaction list is pooled over the scenarios named above it and their alternative paths, so a single conversion may use only some of its reactions.

Scenario: Formate dehydrogenase
  NAD + Formate <=> NADH + CO2 (EC 1.17.1.9, 1.2.1.2)